Pathway figure: Intrinsic and extrinsic regulators of Aux/IAA protein degradation dynamics
Paper: Intrinsic and extrinsic regulators of Aux/IAA protein degradation dynamics. Marcelo Rodrigues Alves de Figueiredo, et al. Trends Biochem Sci. :S0968-0004(22)00145-1. PMC9464691, F1

Caption: Auxin signaling pathway. When auxin levels are low, Aux/IAAs and the TPL corepressor together repress transcription. ARFs bind to DNA at the C-terminal DNA binding domain (DBD) and its transcriptional activity is repressed through interaction between the ARF N-terminal PB1 domain and the Aux/IAA PB1 domain. TPL recruits histone deacetylases and also interacts with Mediator to prevent ARF transcriptional output. Under elevated auxin levels, the hormone promotes SCFTIR/AFB-Auxin-Aux/IAA association and stimulates Aux/IAA polyubiquitylation and degradation via proteasome. Once free from TPL and Aux/IAA repression, the mediator and ARF transcriptional machinery recruits RNA polymerase II and gene expression is initiated, inducing auxin-responsive transcription.
